# KxDL motif-containing protein 1
KEGG ortholog K20818
Symbol: KXD1, BORCS4

Pathways:
  Lysosome (map04142)

Functional classification:
  KEGG Orthology (KO) > Brite Hierarchies > Protein families: genetic information processing > Membrane trafficking
  Membrane trafficking > Endosome - Lysosome transport > Arf GTPases and associated proteins > BLOC-one-related complex (BORC)

Genes in model organisms:
  Homo sapiens (human): KXD1
  Mus musculus (house mouse): Kxd1
  Drosophila melanogaster (fruit fly): CG10681
  Caenorhabditis elegans (nematode): kxd-1
  Arabidopsis thaliana (thale cress): AT3G29130
  Rattus norvegicus (rat): Kxd1
  Danio rerio (zebrafish): kxd1
  Oryza sativa japonica (Japanese rice): 4333541, 4333543

References:
  Yang Q et al. The BLOS1-interacting protein KXD1 is involved in the biogenesis of lysosome-related organelles. Traffic 13:1160-9 (2012) doi:10.1111/j.1600-0854.2012.01375.x
